Ligand: bone morphogenetic protein 4 (BMP4)
Organism: Homo sapiens

Receptors in cell-cell communication lists:
- BMPR 1A/1B/2: listed by Kirouac 2010